Complex: Cdk1-Hspa2-tNasp complex
Organism: Mus musculus
Source: CORUM 5.0

Subunits:
Cdk1
Hspa2
Nasp